Curated chemical-gene interactions, Comparative Toxicogenomics Database
Organism: Rattus norvegicus

Interactions in context:
- [AKR1B8 protein co-treated with NADP] affects the reduction of the compound (PMID 18845131)

Compound: 1-phenyl-1,2-propanedione (MeSH C100349)
